Text mining of the figure suggests these Homo sapiens genes: CD38, P4HB, PADI1, PDIA2, ADO, CD8A, CD8B

Caption: CD38 treatment and PD-1/PD-L1. Nivolumab significantly reduced the number of non-reactive T cells and increased the number of activated T cells expressing CD38. Activated CD38+ TILs produced cytotoxic compounds and inflammatory cytokines, such as IFN-γ to upregulate the immune response and exert pro-inflammatory effects on immune infiltration and tumor cells. However, CD38 is usually upregulated after a period of anti-PD-1/PD-L1 treatment. The adenosine activity of CD38 in turn leads to the inhibition of CD8+ T cells, which might partly explain the high drug resistance rate observed in patients treated with PD-1/PD-L1 blockers. Pharmacological targeting of the adenosine pathway could reverse the immunosuppression caused by the upregulation of CD38.
Paper: CD38: A Significant Regulator of Macrophage Function. Wentao Li, et al. Front Oncol. 2022;12:775649. PMC8891633, F3
Pathway figure: CD38: A Significant Regulator of Macrophage Function
